YAP3 (SGD:S000001001)
GO-CAM causal activity model. Organism: Saccharomyces cerevisiae S288C.

Annotated activities:
- YAP3 has DNA-binding transcription factor activity [PMID 9372930]
- YAP3 acts in regulation of transcription by RNA polymerase II [PMID 9372930]
- YAP3 has sequence-specific DNA binding [PMID 19111667]
Other statements:
- YAP3 (located in nucleus) [PMID 9372930]